3-O-(5'-adenylyl)-L-threonyl-[protein] (cpd42572) in ModelSEED biochemistry

Formed in:
- ATP + L-threonyl-[protein] <=> PPi + 3-O-(5'-adenylyl)-L-threonyl-[protein] (rxn53677)
Consumed in:
- H2O + 3-O-(5'-adenylyl)-L-threonyl-[protein] <=> AMP + H+ + L-threonyl-[protein] (rxn53992)